A biochemical reaction

Equation:
Thymidine + Orthophosphate <=> Thymine + 2-Deoxy-D-ribose 1-phosphate

Compounds:
  Orthophosphate (C00009, H3PO4)
  Thymine (C00178, C5H6N2O2)
  Thymidine (C00214, C10H14N2O5)
  2-Deoxy-D-ribose 1-phosphate (C00672, C5H11O7P)

Substrate-product pairs:
  Thymine / Thymidine (RC00063)

Pathways:
  Pyrimidine metabolism (map00240)
  Metabolic pathways (map01100)
  Nucleotide metabolism (map01232)

Name of this reaction: thymidine:phosphate deoxy-alpha-D-ribosyltransferase
KEGG reaction R01570

Enzymes:
  and (EC 2.4.2.2)
  2.4.2.24 1,4-beta-D-xylan synthase (EC 2.4.2.4)

Orthologs:
  pyrimidine-nucleoside phosphorylase (pdp, K00756)
  thymidine phosphorylase (deoA, TYMP, K00758): human TYMP; E. coli deoA
  purine/pyrimidine-nucleoside phosphorylase (ppnP, K09913): E. coli ppnP

Cross-references:
  RHEA: 16040
